Organism: Saccharomyces cerevisiae (strain YJM789) (Baker's yeast)

Member: Alpha-1,2-mannosyltransferase MNN5, gene MNN5, UniProt A6ZQE9, EC 2.4.1.-
  Location: Golgi apparatus, cis-Golgi network
  Function: Responsible for addition of first and second mannose residues to the outer chain of core N-linked polysaccharides and to O-linked mannotriose. Implicated in late Golgi modifications (By similarity).

Pathway: protein glycosylation (protein modification) in Saccharomyces cerevisiae (strain YJM789) (Baker's yeast).
